MIR4664 (Homo sapiens): relations recorded in Comparative Toxicogenomics Database

MIR4664 is affected by 17beta-estradiol [PMID 31614463]; cisplatin [PMID 27392435]; sodium arsenite [PMID 28972549].